Curated chemical-gene interactions, Comparative Toxicogenomics Database
Organism: Nilaparvata lugens

Effects on cell and tissue processes:
- [clothianidin results in decreased response to insecticide] which results in decreased susceptibility to the compound, in Body Regions (PMID 30765055)

Compound: thiacloprid (MeSH C417209)
